yraN to yraO operon
Bacillus subtilis 168, SubtiWiki

Genes in order:
1. yraN (BSU_26870): transcriptional regulator (LysR family)
2. yraO (BSU_26860): citrate uptake via proton symport
